Organism: Brucella suis biovar 1 (strain 1330)

Sub-pathway: (R)-pantoate from 3-methyl-2-oxobutanoate
Step 1 of 2: 3-methyl-2-oxobutanoate hydroxymethyltransferase, gene panB (BR0330), UniProt P65655, EC 2.1.2.11
  (6R)-5,10-methylene-5,6,7,8-tetrahydrofolate + 3-methyl-2-oxobutanoate + H2O = 2-dehydropantoate + (6S)-5,6,7,8-tetrahydrofolate [RHEA:11824]
  Cofactors: Mg(2+)
  Location: Cytoplasm
  Function: Catalyzes the reversible reaction in which hydroxymethyl group from 5,10-methylenetetrahydrofolate is transferred onto alpha-ketoisovalerate to form ketopantoate.
  Evidence for the pathway: by sequence model

Sub-pathway: (R)-pantothenate from (R)-pantoate and beta-alanine
Step 1 of 1: Pantothenate synthetase, gene panC (BR0329), UniProt Q8G2J0, EC 6.3.2.1
  (R)-pantoate + beta-alanine + ATP = (R)-pantothenate + AMP + diphosphate + H(+) [RHEA:10912]
  Location: Cytoplasm
  Function: Catalyzes the condensation of pantoate with beta-alanine in an ATP-dependent reaction via a pantoyl-adenylate intermediate.
  Evidence for the pathway: by sequence model

Pathway: (R)-pantothenate biosynthesis (cofactor biosynthesis) in Brucella suis biovar 1 (strain 1330).
